Organism: Homo sapiens
Source: CollecTRI2
Regulator class: DNA-binding transcription factor
Content: signed links from curated resources and from text mining of abstracts (ExTRI2); counts in brackets are statements of an increase or a decrease

Activated targets (16):
- CCNE1 (cyclin E1): ExTRI2; PMID 26992224
- ABCC8 (ATP binding cassette subfamily C member 8): ExTRI2; PMID 32356104
- CCNE2 (cyclin E2): ExTRI2; PMID 26992224
- RMI1 (RecQ mediated genome instability 1): ExTRI2; PMID 21432623
- VEGFA (vascular endothelial growth factor A): ExTRI2, NTNU Curated; PMID 22903062, 23412359
- PCK1 (phosphoenolpyruvate carboxykinase 1): ExTRI2; PMID 31870257
- CCND1 (cyclin D1): ExTRI2, TRRUST (2 up, 0 down); PMID 20068156, 28270228, 30532557, 30144184
- RRM2 (ribonucleotide reductase regulatory subunit M2): ExTRI2 (3 up, 0 down); PMID 37863324
- G6PC1 (glucose-6-phosphatase catalytic subunit 1): ExTRI2; PMID 31870257
- ARF6 (ARF GTPase 6): ExTRI2 (2 up, 0 down); PMID 37326141
- NEK2 (NIMA related kinase 2): ExTRI2; PMID 35088582
- SNRPN (small nuclear ribonucleoprotein polypeptide N): ExTRI2; PMID 33224876
- PPARGC1A (PPARG coactivator 1 alpha): ExTRI2; PMID 31870257
- CDCA2 (cell division cycle associated 2): ExTRI2; PMID 34103686
- MASTL (microtubule associated serine/threonine kinase like): ExTRI2; PMID 28605876
- FABP3 (fatty acid binding protein 3): ExTRI2; PMID 26052340

Repressed targets (10):
- APC (APC regulator of Wnt signaling pathway): ExTRI2; PMID 31995441
- CASP2 (caspase 2): ExTRI2; PMID 31983631
- CDH1 (cadherin 1): ExTRI2; PMID 35479397
- CDK1 (cyclin dependent kinase 1): ExTRI2; PMID 25892397
- E2F1 (E2F transcription factor 1): ExTRI2, TRRUST, GOA, DoRothEA_A (1 up, 7 down); PMID 18202719, 18194653, 18194644, 31929759
- IL9 (interleukin 9): ExTRI2; PMID 36241625
- INS (insulin): ExTRI2; PMID 32356104
- NUSAP1 (nucleolar and spindle associated protein 1): ExTRI2 (1 up, 1 down); PMID 37331996
- PIDD1 (p53-induced death domain protein 1): ExTRI2; PMID 31983631
- TP53 (tumor protein p53): ExTRI2; PMID 18194653

Targets with no sign in the literature, given a positive sign by the database's default rules (8):
- H2AX (H2A.X variant histone): ExTRI2; PMID 37331996
- CHEK1 (checkpoint kinase 1): ExTRI2; PMID 32703494
- TIMP3 (TIMP metallopeptidase inhibitor 3): ExTRI2; PMID 36499314
- UHRF1 (ubiquitin like with PHD and ring finger domains 1): ExTRI2; PMID 35479397
- VEGFC (vascular endothelial growth factor C): ExTRI2; PMID 38177539
- CCBE1 (collagen and calcium binding EGF domains 1): ExTRI2; PMID 38177539
- CDKN1A (cyclin dependent kinase inhibitor 1A): ExTRI2; PMID 30532557, 30144184
- SUCLG1 (succinate-CoA ligase GDP/ADP-forming subunit alpha): ExTRI2; PMID 17394670

Regulator: E2F8 (E2F transcription factor 8)
